Organism: Sinorhizobium meliloti 1021
Source: RegPrecise 3
Regulator type: Transcription factor
Regulation mode: activator
Size: 1 genes in 1 operons
Method: comparative genomics reconstruction; positions are relative to the first gene's start codon

Regulated operons:
Operon cadA
  Site: AACCTCTAGCCGCTAGAGGAC at -54 (score 6)
  cadA (SMc04128): Lead, cadmium, zinc and mercury transporting ATPase (EC 3.6.3.3)

Regulon: CadR-PbrR regulon
Biological process: Lead resistance; Cadmium resistance
Effector: Lead ion, (Pb2+); Cadmium, ion (Cd2+)
Regulator family: MerR
Regulator locus tag: SMc00109
Regulog: CadR-PbrR - Rhizobiales
